GPR17: pathway-derived functional interactions
Reactome functional interaction network. Organism: Homo sapiens.

- GPR17 is acted on by [catalysis, shared input] CYSLTR1, CYSLTR2.
- GPR17 is functionally linked, without direction, to [same complex, shared input] GNA11, GNA14, GNA15, GNAI1, GNAI2, GNAI3, GNAQ, GNAT3, GNB1, GNG2.
- GPR17 is inhibited by (-) [inhibition] GPSM1, GPSM3.